# TPP regulon

Organism: Variovorax paradoxus S110
Source: RegPrecise 3
Regulator type: RNA regulatory element
Size: 2 genes in 2 operons
Method: comparative genomics reconstruction; positions are relative to the first gene's start codon

Regulated operons:
- cytX. Element: GCACCACCGCTAGGG... at -185 (score 48.9). Genes: cytX (Vapar_2400): Predicted hydroxymethylpyrimidine transporter CytX.
- thiC. Element: AGTCCCCGCTCCGGG... at -196 (score 60). Genes: thiC (Vapar_4728): Thiamin biosynthesis protein ThiC.

Biological process: Thiamine biosynthesis
Effector: Thiamine pyrophosphate
Regulator family: RF00059
Regulog: TPP - Comamonadaceae
